FAM184A
Organism: Homo sapiens
Identifier: Q8NB25
Protein name: Protein FAM184A

Regulation collected from pathway and interaction resources:
1. AR (Androgen receptor) regulates transcription of FAM184A [HTRIdb; PMID 20610535]
2. FOXP3 (Forkhead box protein P3) regulates transcription of FAM184A [HTRIdb; PMID 20554955]
3. Transcription factors without a cited paper, each regulates transcription of FAM184A: E2F1 [PAZAR, RegNetwork, TRED, DoRothEA confidence A]

Intercellular roles and location: ecm, intracellular